E430024C06Rik (MGI:MGI:2442039)
GO-CAM causal activity model. Organism: Mus musculus.

Annotated activities:
- MGI:2442039 acts causally upstream of or within response to bacterium [expression pattern: PMID 23012479]